RHEA:41464: ent-sandaracopimaradiene 3-hydroxylase

Enzyme classification: EC 1.14.14.70, ent-sandaracopimaradiene 3-hydroxylase
Equation: ent-sandaracopimara-8(14),15-diene + reduced [NADPH--hemoprotein reductase] + O2 = ent-sandaracopimaradien-3beta-ol + oxidized [NADPH--hemoprotein reductase] + H2O + H(+)
Left side:
- ent-sandaracopimara-8(14),15-diene: CHEBI:50061; formula C20H32, charge 0; SMILES C=C[C@@]1(C)C=C2CC[C@@H]3C(C)(C)CCC[C@@]3(C)[C@@H]2CC1
- reduced [NADPH--hemoprotein reductase]: GENERIC:11964; reactive part FMNH2 (CHEBI:57618)
- O2 [dioxygen]: CHEBI:15379; formula O2, charge 0; SMILES O=O
Right side:
- ent-sandaracopimaradien-3beta-ol [3α-hydroxy-ent-sandaracopimaradiene]: CHEBI:78255; formula C20H32O, charge 0; SMILES C=C[C@@]1(C)C=C2CC[C@@H]3C(C)(C)[C@H](O)CC[C@@]3(C)[C@@H]2CC1
- oxidized [NADPH--hemoprotein reductase]: GENERIC:11965; reactive part FMN (CHEBI:58210)
- H2O [water]: CHEBI:15377; formula H2O, charge 0; SMILES O
- H(+) [hydron]: CHEBI:15378; formula H, charge 1; SMILES [H+]
Reaction SMILES (left to right): [H][C@@]12CC[C@@](C)(C=C)C=C1CC[C@]1([H])C(C)(C)CCC[C@@]21C.CC1=C(C)C=C2C(=C1)NC1=C(NC(=O)NC1=O)N2C[C@H](O)[C@H](O)[C@H](O)COP(=O)([O-])[O-].O=O>>[H][C@@]12CC[C@@](C)(C=C)C=C1CC[C@]1([H])C(C)(C)[C@H](O)CC[C@@]21C.CC1=C(C)C=C2C(=C1)/N=C1/C(=O)[N-]C(=O)N=C1N2C[C@H](O)[C@H](O)[C@H](O)COP(=O)([O-])[O-].[H]O[H].[H+]
Status: approved, chemically balanced.
Gene Ontology function: GO:0102596 cytochrome P450 dependent ent-sandaracopimaradiene 3-hydroxylase activity
Cross-references: MetaCyc RXN-15379; KEGG R11656

Enzymes curated in Swiss-Prot (1 proteins, 1 organisms):
- Oryza sativa subsp. japonica (Rice): CYP701A8, Ent-sandaracopimaradiene 3-hydroxylase (Q0DBF4; experimental; PMID:22247270, PMID:23795884)

Literature: PMID:22247270, PMID:23795884
